Organism: Pseudomonas aeruginosa PAO1
Source: PAMDB

Proteins
poly(beta-d-mannuronate) lyase precursor AlgL Alginate lyase (AlgL) (algL, PA3547)

Metabolites
2-dehydro-3-deoxy-D-gluconate+6-phosphate; (4S,5S)-4,5-dihydroxy-2,6-dioxohexanoate; 2-dehydro-3-deoxy-D-gluconate; 4-deoxy-beta-L-threo-hex-4-enopyranuronose; ATP; H2O; phosphate; ADP; H+; alginate

Pathway: alginate degradation (PWY-6986)